Pathway: galactose metabolism
Organism: Neisseria meningitidis serogroup B (strain ATCC BAA-335 / MC58)

Class: Carbohydrate metabolism

Member: UDP-glucose 4-epimerase, gene galE (NMB0064), UniProt P56985, EC 5.1.3.2
  UDP-alpha-D-glucose = UDP-alpha-D-galactose [RHEA:22168]
  Cofactors: NAD(+)
  Function: Involved in the metabolism of galactose. Plays an essential role in the incorporation of galactose into meningococcal lipopolysaccharide surface molecules, which are important for pathogenesis. Catalyzes the conversion of UDP-galactose (UDP-Gal) to UDP-glucose (UDP-Glc) through a mechanism involving the transient reduction of NAD.
